Pathway figure: Phenylpropanoid biosynthesis pathway
Paper: Transcriptome changes in the phenylpropanoid pathway in senescing leaves of Toona sinensis. Juanjuan Sui, et al. Acta Physiol Plant. 2019;41(7):126. PMC7088779, F7
Text mining of the figure suggests these Homo sapiens genes: CCR2, CCR1, EFS

Caption: Schematic diagram of the phenylpropanoid biosynthesis pathway. Differentially expressed genes involved in the phenylpropanoid biosynthesis pathway in response to leaf senescence in T. sinensis. The red-colored names of enzymes indicate the response pattern (up-regulated) of the unigenes that encoded the corresponding enzyme in mature leaf. Numbers of putative unigenes encoding enzymes are given for T. sinensis in parentheses
